Poractant alfa (BAN)
KEGG drug D08402
Also called: Curosurf (TN)

Properties
  Source: Sus scrofa

Efficacy
  Pulmonary surfactant

Classification
  New drug approvals in the USA [br08319.html] > New molecular entities and new therapeutic biological products
  New drug approvals in the USA, Europe and Japan [br08328.html] > Approval dates by FDA, EMA and PMDA

Comment
  An extract of porcine lung
  Drug acting on the respiratory system
  Product: D08402<US>

Cross-references
  CAS: 129069-19-8
  PubChem: 96025088
